Pathway: iron-sulfur cluster biosynthesis
Organism: Shewanella woodyi (strain ATCC 51908 / MS32)

Class: Cofactor biosynthesis

Member: Cysteine desulfurase IscS, gene iscS (Swoo_1776), UniProt B1KNI3, EC 2.8.1.7
  (sulfur carrier)-H + L-cysteine = (sulfur carrier)-SH + L-alanine [RHEA:43892]
  Cofactors: pyridoxal 5'-phosphate
  Location: Cytoplasm
  Function: Master enzyme that delivers sulfur to a number of partners involved in Fe-S cluster assembly, tRNA modification or cofactor biosynthesis. Catalyzes the removal of elemental sulfur atoms from cysteine to produce alanine. Functions as a sulfur delivery protein for Fe-S cluster synthesis onto IscU, an Fe-S scaffold assembly protein, as well as other S acceptor proteins.
  Evidence for the pathway: by sequence model
